Regulated entity: PCBP2
Type: protein
Organism: Homo sapiens
Identifier: Q15366
Protein name: Poly(rC)-binding protein 2

Curated causal relations that act on it:
1. NLRX1 (NLR family member X1) up-regulates the activity of PCBP2 by binding.
  Evidence (PMID 28956771; Homo sapiens): Moreover, poly(rC) binding protein 2 (PCBP2) interacts with NLRX1 to participate in the NLRX1-induced degradation of MAVS and the inhibition of antiviral responses during HCV infection.
2. ERK1/2 (protein family: MAPK3, MAPK1) stabilizes PCBP2 by phosphorylation at Ser173 (MLETLSQsPPKGVTI).
  Evidence (PMID 17475908; Mus musculus, K-562 cell): All together, these data indicate that ERK-dependent phosphorylation of hnRNP-E2 at serines 173, 189, and 272, and threonine 213 is responsible for increased hnRNP-E2 protein stability in BCR/ABL-transformed cells.
3. Gbeta (protein family: GNB5, GNB3, GNB1, GNB2, GNB4) stabilizes PCBP2 by phosphorylation at Thr213 (SASFPHTtPSMCLNP).
  Evidence (PMID 17475908; Mus musculus, keratinocyte): All together, these data indicate that ERK-dependent phosphorylation of hnRNP-E2 at serines 173, 189, and 272, and threonine 213 is responsible for increased hnRNP-E2 protein stability in BCR/ABL-transformed cells.
4. Ggamma (protein family: GNGT2, GNG7, GNG4, GNG10, GNG2, GNG11, GNGT1, GNG3, GNG5, GNG13, GNG12, GNG8) stabilizes PCBP2 by phosphorylation at Ser272 (FSGIESSsPEVKGYW).
  Evidence (PMID 17475908; Mus musculus, LoVo cell): All together, these data indicate that ERK-dependent phosphorylation of hnRNP-E2 at serines 173, 189, and 272, and threonine 213 is responsible for increased hnRNP-E2 protein stability in BCR/ABL-transformed cells.
5. LPAR (protein family: LPAR1, LPAR2, LPAR3) stabilizes PCBP2 by phosphorylation at Ser189 (YRPKPSSsPVIFAGG).
  Evidence (PMID 17475908; Mus musculus, KB cell): All together, these data indicate that ERK-dependent phosphorylation of hnRNP-E2 at serines 173, 189, and 272, and threonine 213 is responsible for increased hnRNP-E2 protein stability in BCR/ABL-transformed cells.
6. MAPK1 (Mitogen-activated protein kinase 1) stabilizes PCBP2 by phosphorylation at Ser272 (FSGIESSsPEVKGYW), Ser173 (MLETLSQsPPKGVTI), Thr213 (SASFPHTtPSMCLNP), Ser189 (YRPKPSSsPVIFAGG).
  Evidence (PMID 17475908; Homo sapiens, K-562 cell): We also identified 4 hnRNP-E2 MAPKERK1/2 phosphorylation sites and demonstrated that hnRNP-E2 is a bona fide MAPKERK1/2 substrate and that MAPKERK1/2-dependent phosphorylation of hnRNP-E2 at these amino acid residues is essential for increased hnRNP-E2 expression in BCR/ABL-expressing cells. Serine/threonine to alanine substitution abolishes hnRNP-E2 phosphorylation and markedly decreases its stability in BCR/ABL-expressing myeloid precursors. Consistent with the existence of a BCR/ABL-MAPK pathway that posttranslationally regulates hnRNP-E2 expression, sequence analysis of hnRNP-E2 revealed the presence of 4 consensus ERK phosphorylation sites (S/T-P)35,36 at amino acid residues 173, 189, 213, and 272 (Figure 2B).
7. MAPK3 (Mitogen-activated protein kinase 3) stabilizes PCBP2 by phosphorylation at Ser272 (FSGIESSsPEVKGYW), Ser189 (YRPKPSSsPVIFAGG), Ser173 (MLETLSQsPPKGVTI), Thr213 (SASFPHTtPSMCLNP).
  Evidence (PMID 17475908; Homo sapiens): We also identified 4 hnRNP-E2 MAPKERK1/2 phosphorylation sites and demonstrated that hnRNP-E2 is a bona fide MAPKERK1/2 substrate and that MAPKERK1/2-dependent phosphorylation of hnRNP-E2 at these amino acid residues is essential for increased hnRNP-E2 expression in BCR/ABL-expressing cells. Serine/threonine to alanine substitution abolishes hnRNP-E2 phosphorylation and markedly decreases its stability in BCR/ABL-expressing myeloid precursors. Consistent with the existence of a BCR/ABL-MAPK pathway that posttranslationally regulates hnRNP-E2 expression, sequence analysis of hnRNP-E2 revealed the presence of 4 consensus ERK phosphorylation sites (S/T-P)35,36 at amino acid residues 173, 189, 213, and 272 (Figure 2B).